A biochemical reaction

Equation:
Xanthoxin + NAD+ <=> Abscisic aldehyde + NADH + H+

Compounds:
  NAD+ (C00003, C21H28N7O14P2)
  NADH (C00004, C21H29N7O14P2)
  H+ (C00080, H)
  Xanthoxin (C13453, C15H22O3)
  Abscisic aldehyde (C13455, C15H20O3)

Substrate-product pairs:
  NAD+ / NADH (RC00001)
  Xanthoxin / Abscisic aldehyde (RC01620)

Pathways:
  Carotenoid biosynthesis (map00906)
  Metabolic pathways (map01100)
  Biosynthesis of secondary metabolites (map01110)

Modules:
  Abscisic acid biosynthesis, plants, 9'-cis-neoxanthin/9-cis-violaxanthin => abscisic acid (M00372)

Name of this reaction: xanthoxin:NAD+ oxidoreductase
KEGG reaction R06954

Enzymes:
  xanthoxin dehydrogenase (EC 1.1.1.288)

Orthologs:
  xanthoxin dehydrogenase (ABA2, K09841): Arabidopsis ABA2

Cross-references:
  RHEA: 12551
